A compound

Properties
Formula: C21H30O3
Exact mass: 330.2195
Mol weight: 330.46

Name of this compound: 3-Methoxy-16-ethylestra-1,3,5(10)-triene-16beta,17beta-diol
KEGG compound C14995

Cross-references
PubChem: 17395992
ChEBI: 79518
J-GLOBAL: J2.791.493D
